MNXR123639: reaction in the MetaNetX namespace

Reaction: an [HMP-P synthase]-L-lysine + 4-amino-2-methyl-5-(phosphooxymethyl)pyrimidine + 3-oxopropanoate + 2 Fe(2+) + 2 H(+) + an [HMP-P synthase]-3-(2-hydroxyacetyl)-L-alanine = 2 Fe(3+) + [an HMP-P synthase]-L-histidine + an [HMP-P synthase]-(PLP-imine)-L-lysine + 4 H2O
Mass and charge balanced.

The same reaction in each source database:
- MetaCyc RXN3O-3797: an [HMP-P synthase]-(PLP-imine)-L-lysine + [an HMP-P synthase]-L-histidine + 4 H2O + 2 Fe3+ => 4-amino-2-methyl-5-(phosphooxymethyl)pyrimidine + an [HMP-P synthase]-3-(2-hydroxyacetyl)-L-alanine + 3-oxopropanoate + 2 Fe2+ + 2 H+ + an [HMP-P synthase]-L-lysine
